goshuyu-to
Rattus norvegicus, Comparative Toxicogenomics Database, MeSH C069867

Effects on cell and tissue processes:
- BRL 15572 inhibits the reaction [goshuyu-to results in increased positive regulation of vasoconstriction], in Aorta (PMID 19182382)
- goshuyu-to results in increased positive regulation of vasoconstriction, in Aorta (PMID 19182382)
- Ketanserin inhibits the reaction [goshuyu-to results in increased positive regulation of vasoconstriction], in Aorta (PMID 19182382)
- Prazosin inhibits the reaction [goshuyu-to results in increased positive regulation of vasoconstriction], in Aorta (PMID 19182382)
